Calcium
Bos taurus, Comparative Toxicogenomics Database, MeSH D002118

Calcium affects the expression of mRNA:
- ATP2B1 (PMID 16490722)

Calcium results in decreased expression of mRNA:
- PTH (PMID 18096993)

Calcium results in increased activity of protein:
- SOD1 (PMID 16804677)

Interactions in context:
- Calcium deficiency inhibits the reaction [ADCYAP1 protein modified form results in increased secretion of Catecholamines] (PMID 12183654)
- EDN1 protein results in increased abundance of Calcium (PMID 15537863)
- EDN1 protein results in increased uptake of Calcium (PMID 11572466)
- [Buthionine Sulfoximine results in decreased activity of GCLC protein] promotes the reaction [Diamide affects the abundance of Calcium] (PMID 21148766)
- [Carmustine results in decreased activity of GSR protein] promotes the reaction [Diamide affects the abundance of Calcium] (PMID 21148766)
- Calcium inhibits the reaction [LHB protein results in increased secretion of Progesterone] (PMID 17760987)
- Calcium promotes the reaction [alpha-latrotoxin binds to NRXN1 protein] (PMID 7592578)
- Calcium promotes the reaction [black widow spider venom binds to NRXN1 protein] (PMID 7592578)
- Egtazic Acid inhibits the reaction [Calcium promotes the reaction [alpha-latrotoxin binds to NRXN1 protein]] (PMID 7592578)
- Egtazic Acid inhibits the reaction [Calcium promotes the reaction [black widow spider venom binds to NRXN1 protein]] (PMID 7592578)
- [Lithium Chloride results in increased expression of SCN9A protein] which results in increased uptake of Calcium (PMID 19486905)

Effects on cell and tissue processes:
- [ADCYAP1 protein modified form results in increased positive regulation of cytosolic calcium ion concentration] which results in increased abundance of Calcium, in Adrenal Medulla, Chromaffin Cells, Cells, Cultured (PMID 12183654)
- Calcium Chloride inhibits the reaction [[Calcium deficiency co-treated with Egtazic Acid] inhibits the reaction [ADCYAP1 protein modified form results in increased positive regulation of cytosolic calcium ion concentration]], in Adrenal Medulla, Chromaffin Cells, Cells, Cultured (PMID 12183654)
- Calcium Chloride inhibits the reaction [[Calcium deficiency co-treated with Egtazic Acid] inhibits the reaction [KNG1 protein modified form results in increased positive regulation of cytosolic calcium ion concentration]], in Adrenal Medulla, Chromaffin Cells, Cells, Cultured (PMID 12183654)
- [Calcium deficiency co-treated with Egtazic Acid] inhibits the reaction [ADCYAP1 protein modified form results in increased positive regulation of cytosolic calcium ion concentration], in Adrenal Medulla, Chromaffin Cells, Cells, Cultured (PMID 12183654)
- [Calcium deficiency co-treated with Egtazic Acid] inhibits the reaction [KNG1 protein modified form results in increased positive regulation of cytosolic calcium ion concentration], in Adrenal Medulla, Chromaffin Cells, Cells, Cultured (PMID 12183654)
- [KNG1 protein modified form results in increased positive regulation of cytosolic calcium ion concentration] which results in increased abundance of Calcium, in Adrenal Medulla, Chromaffin Cells, Cells, Cultured (PMID 12183654)
